Retinaldehyde Dehydrogenase Inhibition-Related Adverse Outcome Pathway: Potential Risk of Retinoic Acid Synthesis Inhibition during Embryogenesis
Retinaldehyde Dehydrogenase Inhibition-Related Adverse Outcome Pathway: Potential Risk of Retinoic Acid Synthesis Inhibition during Embryogenesis. Kichul Cho, et al. Toxins (Basel). 2021 Nov;13(11):739. PMC8623920, F2

Cellular retinoic acid synthesis and metabolism in chordates. Retinol bound to plasma retinol-binding protein (RBP) is transferred to cytosol via STRA6 receptor, where aldehyde dehydrogenase (ADH) and retinol dehydrogenase (RDH) convert it to retinaldehyde, and finally retinaldehyde dehydrogenases (RALDHs) convert retinaldehyde to retinoic acid (RA). Subsequently, the synthesized RA binds to cytoplasmic retinoic acid binding protein-2 (CRABP-2) and regulates target gene transcription.
